Pathway: peptidoglycan recycling
Organism: Photorhabdus laumondii subsp. laumondii (strain DSM 15139 / CIP 105565 / TT01) (Photorhabdus luminescens subsp. laumondii)

Class: Cell wall biogenesis

Member: Anhydro-N-acetylmuramic acid kinase, gene anmK (plu2598), UniProt Q7N3W4, EC 2.7.1.170
  1,6-anhydro-N-acetyl-beta-muramate + ATP + H2O = N-acetyl-D-muramate 6-phosphate + ADP + H(+) [RHEA:24952]
  Evidence for the pathway: by sequence model
Member: N-acetylmuramic acid 6-phosphate etherase, gene murQ (plu0403), UniProt Q7N9D8, EC 4.2.1.126
  N-acetyl-D-muramate 6-phosphate + H2O = N-acetyl-D-glucosamine 6-phosphate + (R)-lactate [RHEA:26410]
  Function: Specifically catalyzes the cleavage of the D-lactyl ether substituent of MurNAc 6-phosphate, producing GlcNAc 6-phosphate and D-lactate. Together with AnmK, is also required for the utilization of anhydro-N-acetylmuramic acid (anhMurNAc) either imported from the medium or derived from its own cell wall murein, and thus plays a role in cell wall recycling.
  Evidence for the pathway: by sequence model
Member: Beta-hexosaminidase, gene nagZ (plu2822), UniProt Q7N397, EC 3.2.1.52
  Hydrolysis of terminal non-reducing N-acetyl-D-hexosamine residues in N-acetyl-beta-D-hexosaminides.
  Location: Cytoplasm
  Function: Plays a role in peptidoglycan recycling by cleaving the terminal beta-1,4-linked N-acetylglucosamine (GlcNAc) from peptide-linked peptidoglycan fragments, giving rise to free GlcNAc, anhydro-N-acetylmuramic acid and anhydro-N-acetylmuramic acid-linked peptides.
  Evidence for the pathway: by sequence model
